Pathway: tetrahydrobiopterin biosynthesis
Organism: Drosophila melanogaster (Fruit fly)

Class: Cofactor biosynthesis

Sub-pathway: tetrahydrobiopterin from 7,8-dihydroneopterin triphosphate
Step 1 of 3: 6-pyruvoyl tetrahydrobiopterin synthase, gene pr, UniProt P48611, EC 4.2.3.12
  7,8-dihydroneopterin 3'-triphosphate = 6-pyruvoyl-5,6,7,8-tetrahydropterin + triphosphate + H(+) [RHEA:22048]
  Cofactors: Zn(2+)
  Function: Required for pigment and biopterin synthesis.
